Ortholog: transcription factor EB
KEGG ortholog K15590
Symbol: TFEB

Pathways
* Calcium signaling pathway (map04020)
* Mitophagy - animal (map04137)
* Lysosome (map04142)

Functional classification
* KEGG Orthology (KO) > Brite Hierarchies > Protein families: genetic information processing > Transcription factors
* Transcription factors > Eukaryotic type > Basic helix-loop-helix/leucine zipper (bHLH-ZIP) > Ubiquitous bHLH-ZIP factors

Genes in model organisms
* Homo sapiens (human): TFEB
* Mus musculus (house mouse): Tfeb
* Rattus norvegicus (rat): Tfeb
* Danio rerio (zebrafish): tfeb

References
* Davis IJ et al. Cloning of an Alpha-TFEB fusion in renal tumors harboring the t(6;11)(p21;q13) chromosome translocation. Proc Natl Acad Sci U S A 100:6051-6 (2003) doi:10.1073/pnas.0931430100
